Organism: Homo sapiens
Source: CORUM
Cell line: Tet-21/N cells
Purification: coimmunoprecipitation
Reference: PMID 26062444

Subunits (2):
- MYCN (MYCN proto-oncogene, bHLH transcription factor): N-myc proto-oncogene protein
- KDM1A (lysine demethylase 1A): Lysine-specific histone demethylase 1A

Complex: KDM1A-MYCN complex
MYCN interacts with KDM1A (LSD1), a monoamine oxidase that function as master epigenetic regulator in neuroblastoma cell lines. The KDM1A-MYCN complex is involved either in activation or repression of MYCN target genes in neuroblastoma cell lines (PMID:27894074).
Functions: regulation of DNA-templated transcription
Disease: Neuroblastoma with MYCN amplification is a highly aggressive and metastatic tumor in children.
